Reaction: (4R)-limonene 1,2-epoxide + H2O = (1S,2S,4R)-limonene-1,2-diol
Mass and charge balanced.
Compounds:
- (4R)-limonene 1,2-epoxide (MNXM726913; chebi:35672), C10H16O, charge 0, SMILES C=C(C)[C@@H]1CCC2(C)OC2C1
- H2O (WATER; mnx:WATER), H2O, charge 0, SMILES [H]O[H]
- (1S,2S,4R)-limonene-1,2-diol (MNXM732006; chebi:18515), C10H18O2, charge 0, SMILES C=C(C)[C@@H]1CC[C@](C)(O)[C@@H](O)C1

The same reaction in each source database:
- KEGG: Limonene-1,2-epoxide + H2O <=> Limonene-1,2-diol
- MetaCyc: a (4R)-1,2-epoxymenth-8-ene + H2O => (1S,2S,4R)-limonene-1,2-diol
- ModelSEED: H2O + Limonene oxide = Limonene-1,2-diol
- ModelSEED: H2O + 4R-Limonene-1-2-epoxides = Limonene-1,2-diol

Names: limonene-1,2-epoxide hydrolase; R05784; (4R)-limonene-1,2-epoxide hydrolase; 3.3.2.8-RXN.c
EC numbers: 3.3.2.8 (limonene-1,2-epoxide hydrolase)
Source identifiers: KEGG R05784, MetaCyc 3.3.2.8-RXN, ModelSEED rxn04034, ModelSEED rxn18024
MetaNetX MNXR149332
